Cysltr1 (MGI:MGI:1926218)
Organism: Mus musculus
Type: Gene Ontology causal activity model

Annotated activities:
- Cysltr1 has leukotriene receptor activity [PMID 11226226]
- Cysltr1 acts causally upstream of or within calcium ion transport (occurs in T cell) [PMID 16002666]
- Cysltr1 acts causally upstream of or within chemotaxis (occurs in T cell) [PMID 16002666]
- Cysltr1 acts causally upstream of or within cell surface receptor signaling pathway [PMID 11226226]
- Cysltr1 acts causally upstream of or within inflammatory response to antigenic stimulus [PMID 20574000]
Other statements:
- Cysltr1 (located in plasma membrane) [PMID 11226226]